Organism: Homo sapiens
Source: CORUM
Purification: coimmunoprecipitation
Reference: PMID 11056176

Subunits (5):
- SNAPC1 (small nuclear RNA activating complex polypeptide 1): snRNA-activating protein complex subunit 1
- SNAPC2 (small nuclear RNA activating complex polypeptide 2): snRNA-activating protein complex subunit 2
- SNAPC3 (small nuclear RNA activating complex polypeptide 3): snRNA-activating protein complex subunit 3
- SNAPC4 (small nuclear RNA activating complex polypeptide 4): snRNA-activating protein complex subunit 4
- SNAPC5 (small nuclear RNA activating complex polypeptide 5): snRNA-activating protein complex subunit 5

Complex: SNAPc (small nuclear RNA-activating protein) complex
Additional information about the constituents of the SNAPc complex is given in PMID:7715707 and PMID:9732265.
Synonyms: PTF
Functions: DNA binding; protein binding; nucleus; regulation of DNA-templated transcription; regulation of RNA biosynthetic process
